Curated chemical-gene interactions, Comparative Toxicogenomics Database
Organism: Homo sapiens

The compound results in increased activity of protein:
- CASP3 (PMID 21409205)

Effects on cell and tissue processes:
- the compound results in increased apoptotic DNA fragmentation, in T-Lymphocytes, Cell Line, Tumor (PMID 21409205)
- acetyl-aspartyl-glutamyl-valyl-aspartal inhibits the reaction [the compound results in increased cell death], in T-Lymphocytes, Cell Line, Tumor (PMID 21409205)
- Acetylcysteine inhibits the reaction [the compound results in increased cell death], in T-Lymphocytes, Cell Line, Tumor (PMID 21409205)
- benzyloxycarbonyl-valyl-alanyl-aspartic acid analog promotes the reaction [the compound results in increased cell death], in T-Lymphocytes, Cell Line, Tumor (PMID 21409205)
- catalase-polyethylene glycol inhibits the reaction [the compound results in increased cell death], in T-Lymphocytes, Cell Line, Tumor (PMID 21409205)
- the compound results in increased cell death, in T-Lymphocytes, Cell Line, Tumor (PMID 21409205)
- the compound results in increased cell death, in Cervix Uteri, Cell Line, Tumor (PMID 21409205)
- the compound results in decreased cell population proliferation, in T-Lymphocytes, Cell Line, Tumor (PMID 21409205)
- the compound results in decreased cell population proliferation, in Cervix Uteri, Cell Line, Tumor (PMID 21409205)
- the compound affects glutathione biosynthetic process, in T-Lymphocytes, Cell Line, Tumor (PMID 21409205)
- Acetylcysteine inhibits the reaction [the compound results in increased hydrogen peroxide biosynthetic process], in T-Lymphocytes, Cell Line, Tumor (PMID 21409205)
- catalase-polyethylene glycol inhibits the reaction [the compound results in increased hydrogen peroxide biosynthetic process], in T-Lymphocytes, Cell Line, Tumor (PMID 21409205)
- the compound results in increased hydrogen peroxide biosynthetic process, in T-Lymphocytes, Cell Line, Tumor (PMID 21409205)
- the compound affects regulation of mitochondrial membrane potential, in T-Lymphocytes, Cell Line, Tumor (PMID 21409205)

Compound: copper (N-2-hydroxyacetophenone)glycinate (MeSH C515714)
